Organism: Psychromonas ingrahamii (strain DSM 17664 / CCUG 51855 / 37)

Member: Fructose-1,6-bisphosphatase class 1, gene fbp (Ping_3555), UniProt A1T0H3, EC 3.1.3.11
  beta-D-fructose 1,6-bisphosphate + H2O = beta-D-fructose 6-phosphate + phosphate [RHEA:11064]
  Cofactors: Mg(2+)
  Location: Cytoplasm
  Evidence for the pathway: by sequence model
Member: Glucose-6-phosphate isomerase, gene pgi (Ping_0324), UniProt A1SRS5, EC 5.3.1.9
  alpha-D-glucose 6-phosphate = beta-D-fructose 6-phosphate [RHEA:11816]
  Location: Cytoplasm
  Evidence for the pathway: by sequence model
Member: Triosephosphate isomerase, gene tpiA (Ping_2199), UniProt A1SWS5, EC 5.3.1.1
  D-glyceraldehyde 3-phosphate = dihydroxyacetone phosphate [RHEA:18585]
  Location: Cytoplasm
  Evidence for the pathway: by sequence model

Pathway: gluconeogenesis (carbohydrate biosynthesis) in Psychromonas ingrahamii (strain DSM 17664 / CCUG 51855 / 37).
